MNXR104462: Sulfate transport via chloride countertransport (2:1)

Reaction: 2 sulfate [side 1] + chloride [side 2] = 2 sulfate [side 2] + chloride [side 1]
Mass and charge balanced. Transport between compartments.
Compounds:
- sulfate (MNXM58; chebi:16189), O4S, charge -2, SMILES O=S(=O)([O-])[O-]
- chloride (MNXM735978; chebi:17996), Cl, charge -1, SMILES [Cl-]

The same reaction in each source database:
- BiGG SO4CLtex2 (Sulfate transport via chloride countertransport (2:1)): 2 Sulfate [cytosol] + Chloride [extracellular] = Chloride [cytosol] + 2 Sulfate [extracellular]
- VMH SO4CLtex2: Chloride [cytosol] + 2 sulfate [extracellular] => Chloride [extracellular] + 2 sulfate [cytosol]
